RYK
Organism: Homo sapiens
Protein name: Inactive tyrosine-protein kinase RYK

Ligands in cell-cell communication lists:
1. WNT1 (Proto-oncogene Wnt-1): listed by Baccin 2019 (via LIANA), CellPhoneDB (via LIANA), CellTalkDB, Cellinker (via LIANA), ConnectomeDB2025, EMBRACE (via LIANA), HPMR (via LIANA), LIANA consensus, LRdb, NicheNet v1, NicheNet v2, OmniPath ligrecextra, Qiao 2014, Ramilowski 2015, connectomeDB2020, iTALK; secreted ligand; inferred from the human pair; literature supported; stimulation; PMID 15454084, 16116452, 23331499
2. WNT3A (Protein Wnt-3a): listed by Baccin 2019 (via LIANA), CellPhoneDB (via LIANA), CellTalkDB, Cellinker (via LIANA), ConnectomeDB2025, EMBRACE (via LIANA), LIANA consensus, LRdb, NicheNet v1, NicheNet v2, OmniPath ligrecextra, Ramilowski 2015, connectomeDB2020, iTALK; secreted ligand; inferred from the human pair; literature supported; predicted; stimulation; PMID 15454084, 23331499, 18988627
3. WNT5A (Protein Wnt-5a): listed by Baccin 2019 (via LIANA), CellTalkDB, Cellinker (via LIANA), ConnectomeDB2025, EMBRACE (via LIANA), HPMR (via LIANA), LIANA consensus, LRdb, NicheNet v1, NicheNet v2, OmniPath ligrecextra, Ramilowski 2015, connectomeDB2020, iTALK; secreted ligand; literature supported; stimulation; PMID 15598975, 16723543, 29930766, 33178184, 22773843
4. WNT3 (Proto-oncogene Wnt-3): listed by Baccin 2019 (via LIANA), CellTalkDB, Cellinker (via LIANA), ConnectomeDB2025, EMBRACE (via LIANA), LIANA consensus, LRdb, NicheNet v1, NicheNet v2, OmniPath ligrecextra, Ramilowski 2015, connectomeDB2020, iTALK; secreted ligand; inferred from the human pair; literature supported; stimulation; PMID 15454084, 16280981
5. WIF1 (Wnt inhibitory factor 1): listed by CellTalkDB, LIANA consensus, NicheNet v2; PMID 28529460
6. CDH2 (Cadherin-2): listed by NicheNet v1; predicted
7. CDHR1 (Cadherin-related family member 1): listed by NicheNet v1; predicted
8. CELSR1 (Cadherin EGF LAG seven-pass G-type receptor 1): listed by NicheNet v1; predicted
9. CELSR2 (Cadherin EGF LAG seven-pass G-type receptor 2): listed by NicheNet v1; predicted
10. CELSR3 (Cadherin EGF LAG seven-pass G-type receptor 3): listed by NicheNet v1; predicted
11. DCHS1 (Protocadherin-16): listed by NicheNet v1; predicted
12. DSC2 (Desmocollin-2): listed by NicheNet v1; predicted
13. DSC3 (Desmocollin-3): listed by NicheNet v1; predicted
14. DSG2 (Desmoglein-2): listed by NicheNet v1; predicted
15. FAT3 (Protocadherin Fat 3): listed by NicheNet v1; predicted
16. FAT4 (Protocadherin Fat 4): listed by NicheNet v1; predicted
17. GRN (Progranulin): listed by Qiao 2014
18. PCDH20 (Protocadherin-20): listed by NicheNet v1; predicted
19. PCDH7 (Protocadherin-7): listed by NicheNet v1; predicted
20. PCDH9 (Protocadherin-9): listed by NicheNet v1; predicted
21. PCDHGA11 (Protocadherin gamma-A11): listed by NicheNet v1; predicted
22. PTPRF (Receptor-type tyrosine-protein phosphatase F): listed by NicheNet v1; predicted